Taurolithocholate sulfate
KEGG compound C03642
Also called: 3alpha-Sulfatolithocholyltaurine; Taurolithocholic acid 3-sulfate

Properties:
  Formula: C26H45NO8S2
  Exact mass: 563.2587
  Mol weight: 563.77

Reactions:
  3'-Phosphoadenylyl sulfate + Taurolithocholate <=> Adenosine 3',5'-bisphosphate + Taurolithocholate sulfate (R03987, EC 2.8.2.14)

Pathways:
  Bile secretion (map04976)

Classification:
  Lipids > ST  Sterol lipids > ST04 Bile acids and derivatives > ST0402 C26 bile acids, alcohols, and derivatives
  Lipids > ST  Sterol lipids > ST05 Steroid conjugates > ST0502 Sulfates
  Lipids > ST  Sterol lipids > ST05 Steroid conjugates > ST0504 Taurine conjugates

Cross-references:
  CAS: 15324-65-9
  PubChem: 6424
  LIPIDMAPS: LMST05020003
  NIKKAJI: J682.199E
